Organism: Homo sapiens
Source: GPCRdb, functional category of intercellular communication
Parent category: receptor

Members (1):
1. NPSR1

Category: class a rhodopsin peptide neuropeptide s